Reaction: a [methyl-Co(III) methanol-specific corrinoid protein] + coenzyme M = a [Co(I) methanol-specific corrinoid protein] + H(+) + methyl-coenzyme M
Mass and charge balanced.

The same reaction in each source database:
- MetaCyc: a [methyl-Co(III) methanol-specific corrinoid protein] + coenzyme M <=> methyl-CoM + a [Co(I) methanol-specific corrinoid protein] + H+
- ModelSEED: CoM + METHYL-MTAC = H+ + Methyl CoM + MTAC

Names: [methyl-Co(III) methanol-specific corrinoid protein]:coenzyme M methyltransferase; RXN-8096.c
EC numbers: 2.1.1.246 ([methyl-Co(III) methanol-specific corrinoid protein]:coenzyme M methyltransferase)
Source identifiers: MetaCyc RXN-8096, ModelSEED rxn24607
MetaNetX MNXR122138
